MNXR161156: Phospholipid: diacylglycerol acyltransferase (20:5(5Z,8Z,11Z,14Z,17Z)/20:5(5Z,8Z,11Z,14Z,17Z)/18:2(9Z,12Z))

Reaction: 1,2-Diacyl-sn-glycerol(20:5(5Z,8Z,11Z,14Z,17Z)/20:5(5Z,8Z,11Z,14Z,17Z)) + Phosphatidylethanolamine(16:0/18:2(9Z,12Z)) = Triacylglycerol (20:5(5Z,8Z,11Z,14Z,17Z)/20:5(5Z,8Z,11Z,14Z,17Z)/18:2(9Z,12Z)) + 1-hexadecanoyl-sn-glycero-3-phosphoethanolamine
Not balanced or not checked.
Compounds:
- 1,2-Diacyl-sn-glycerol(20:5(5Z,8Z,11Z,14Z,17Z)/20:5(5Z,8Z,11Z,14Z,17Z)) (MNXM1091561; biggM:12dgr205n3)
- Phosphatidylethanolamine(16:0/18:2(9Z,12Z)) (MNXM1093849; biggM:pe160182n6)
- Triacylglycerol (20:5(5Z,8Z,11Z,14Z,17Z)/20:5(5Z,8Z,11Z,14Z,17Z)/18:2(9Z,12Z)) (MNXM1094229; biggM:tag205n3205n3182n6)
- 1-hexadecanoyl-sn-glycero-3-phosphoethanolamine (MNXM32511; chebi:73004), C21H44NO7P, charge 0, SMILES CCCCCCCCCCCCCCCC(=O)OC[C@@H](O)COP(=O)([O-])OCC[NH3+]

The same reaction in each source database:
- BiGG PLDAGAT_EPA_EPA_LNA_PE_10_c (Phospholipid: diacylglycerol acyltransferase (20:5(5Z,8Z,11Z,14Z,17Z)/20:5(5Z,8Z,11Z,14Z,17Z)/18:2(9Z,12Z))): 1-Acyl-sn-glycero-3-phosphoethanolamine (n-C16:0) + Triacylglycerol (20:5(5Z,8Z,11Z,14Z,17Z)/20:5(5Z,8Z,11Z,14Z,17Z)/18:2(9Z,12Z)) = 1,2-Diacyl-sn-glycerol(20:5(5Z,8Z,11Z,14Z,17Z)/20:5(5Z,8Z,11Z,14Z,17Z)) + Phosphatidylethanolamine(16:0/18:2(9Z,12Z))
